MNXR136382: fatty acid synthase (n-C18:1)

Reaction: hexadecanoate (MNXM108) + malonyl-CoA (MNXM1106093) + O2 (MNXM735438) + 3 NADPH (MNXM738702) = CO2 (MNXM13) + 3 NADP(+) (MNXM5) + octadecenoate (MNXM65309) + CoA (MNXM727276) + 3 H2O (WATER)
Not balanced or not checked.
Compounds:
- hexadecanoate (MNXM108; chebi:7896), C16H31O2, charge -1, SMILES CCCCCCCCCCCCCCCC(=O)[O-]
- malonyl-CoA (MNXM1106093; chebi:57384), C24H33N7O19P3S, charge -5, SMILES CC(C)(COP(=O)([O-])OP(=O)([O-])OC[C@H]1O[C@@H](N2C=NC3=C2N=CN=C3N)[C@H](O)[C@@H]1OP(=O)([O-])[O-])[C@@H](O)C(=O)NCCC(=O)NCCSC(=O)CC(=O)[O-]
- O2 (MNXM735438; chebi:15379), O2, charge 0, SMILES O=O
- NADPH (MNXM738702; chebi:57783), C21H26N7O17P3, charge -4, SMILES NC(=O)C1=CN([C@@H]2O[C@H](COP(=O)([O-])OP(=O)([O-])OC[C@H]3O[C@@H](N4C=NC5=C4N=CN=C5N)[C@H](OP(=O)([O-])[O-])[C@@H]3O)[C@@H](O)[C@H]2O)C=CC1
- CO2 (MNXM13; chebi:16526), CO2, charge 0, SMILES O=C=O
- NADP(+) (MNXM5; chebi:58349), C21H25N7O17P3, charge -3, SMILES NC(=O)C1=CC=C[N+]([C@@H]2O[C@H](COP(=O)([O-])OP(=O)([O-])OC[C@H]3O[C@@H](N4C=NC5=C4N=CN=C5N)[C@H](OP(=O)([O-])[O-])[C@@H]3O)[C@@H](O)[C@H]2O)=C1
- octadecenoate (MNXM65309; chebi:78049), CO2*, charge -1, SMILES [*]C(=O)[O-]
- CoA (MNXM727276; chebi:57287), C21H32N7O16P3S, charge -4, SMILES CC(C)(COP(=O)([O-])OP(=O)([O-])OC[C@H]1O[C@@H](N2C=NC3=C2N=CN=C3N)[C@H](O)[C@@H]1OP(=O)([O-])[O-])[C@@H](O)C(=O)NCCC(=O)NCCS
- H2O (WATER; mnx:WATER), H2O, charge 0, SMILES [H]O[H]

The same reaction in each source database:
- ModelSEED rxn10667 (fatty acid synthase (n-C18:1); FAS181): 3 NADPH + O2 + 4 H+ + Malonyl-CoA + Palmitate = 3 H2O + 3 NADP + CoA + CO2 + octadecenoate
